Gadobenic Metabolism (SMP0126897)

Organism: Homo sapiens
Category: Metabolite Pathway / Metabolic

Description:
Gadobenic acid (in the form of gadobenate dimeglumine) is an MRI contrast agent used primarily for MR imaging of the liver. It can also be used for visualizing the CNS and heart. In contrast to conventional extracellular fluid contrast agents, gadobenate dimeglumine is characterized by a weak and transient binding capacity to serum proteins. This binding leads to an increased relaxivity of gadobenate dimeglumine and, consequently, to a considerably increased signal intensity over that of other agents. Gadobenate dimeglumine is indicated for use in magnetic resonance imaging (MRI) of the central nervous system in adult and pediatric patients in order to visualize lesions with abnormal blood-brain barrier or abnormal vascularity of the brain, spine, and associated tissues. It is also indicated for use in magnetic resonance angiography (MRA) to evaluate adults with known or suspected renal or aorto-ilio-femoral occlusive vascular disease. Gadobenate ion is eliminated predominately via the kidneys, with 78% to 96% of an administered dose recovered in the urine.

Proteins:
Solute carrier organic anion transporter family member 1B1 (SLCO1B1, Q9Y6L6)

Compounds and other labels in the diagram:
Gadobenate Dimeglumine; Gadolinium; Liver

References:
PMID 29126136, PMID 10358072, PMID 10601278, PMID 10644574